Egln3: innate immunity interactions
Curated in InnateDB. Organism: Mus musculus.

- Egln3 interacts with Tal1 (physical association; Egln3 dna). chromatin immunoprecipitation assay, hematopoietic progenitor cell, hematopoietic cell line, PMID 19346495